# ATP:nicotinamide-nucleotide adenylyltransferase
KEGG reaction R00137

Equation:
ATP + Nicotinamide D-ribonucleotide <=> Diphosphate + NAD+

Compounds:
- ATP (C00002, C10H16N5O13P3)
- NAD+ (C00003, C21H28N7O14P2)
- Diphosphate (C00013, H4P2O7)
- Nicotinamide D-ribonucleotide (C00455, C11H15N2O8P)

Substrate-product pairs:
- NAD+ / Nicotinamide D-ribonucleotide (RC00002)

Pathways:
- Nicotinate and nicotinamide metabolism (map00760)
- Metabolic pathways (map01100)

Enzymes:
- nicotinamide-nucleotide adenylyltransferase (EC 2.7.7.1)
- nicotinate-nucleotide adenylyltransferase (EC 2.7.7.18)

Orthologs:
- nicotinamide-nucleotide adenylyltransferase (nadM, K00952)
- nicotinate-nucleotide adenylyltransferase (nadD, K00969): E. coli nadD
- nicotinamide mononucleotide adenylyltransferase (NMNAT, K06210): human NMNAT2, NMNAT3, NMNAT1; budding yeast NMA2, NMA1; Arabidopsis NMNAT
- HTH-type transcriptional regulator, transcriptional repressor of NAD biosynthesis genes (nadR, K06211): E. coli nadR
- bifunctional NMN adenylyltransferase/nudix hydrolase (nadM, K13522)
- nicotinamide-nucleotide adenylyltransferase (POF1, K19785): budding yeast POF1

Cross-references:
- RHEA: 21363
